PTK2B: pathway-derived functional interactions
Reactome functional interaction network. Organism: Homo sapiens.

PTK2B acts on [activation, same complex, shared input] LCK.
PTK2B acts on [activation] BLK, FGR, FYN, GSK3B, HCK, LYN, MAPK8, STAT5B, YES1.
PTK2B acts on [catalysis, same complex, shared input] ACTB, ACTBL2, ACTG1, ACTN1, ACTN2, ACTN4, BCAR1, COL10A1, COL11A1, COL11A2, COL12A1, COL13A1, COL14A1, COL15A1, COL16A1, COL17A1, COL1A1, COL1A2, COL20A1, COL27A1, COL2A1, COL3A1, COL4A1, COL4A2, COL4A3, COL4A4, COL4A5, COL4A6, COL5A1, COL5A2, COL5A3, COL6A1, COL6A2, COL6A3, COL8A1, COL8A2, COL9A1, COL9A2, COL9A3, DMBT1, FLNA, FLNB, FN1, ITGA1, ITGA10, ITGA11, ITGA2, ITGA2B, ITGA3, ITGA5, ITGA6, ITGA7, ITGA8, ITGA9, ITGAD, ITGAE, ITGAL, ITGAM, ITGAX, ITGB2, ITGB4, ITGB5, ITGB6, ITGB7, ITGB8, ITGBL1, LAMA1, LAMA2, LAMA3, LAMA4, LAMA5, LAMB1, LAMB2, LAMB3, LAMB4, LAMC1, LAMC2, LAMC3, NTN4, VCL.
PTK2B acts on [catalysis] ARHGAP10, ARHGAP26, HSP90AA1, NRAS, PIK3C2A, PIK3C2B, PIK3C3, PIK3CA, PIK3CB, PIK3CG, PIK3R1, PIK3R2, PIK3R3, RRAS.
PTK2B acts on and is acted on by [activation, catalysis, same complex, shared input] ITGA4, ITGAV, ITGB1, KDR, SRC, VEGFA.
PTK2B acts on and is acted on by [activation, catalysis, shared input] PTK2.
PTK2B acts on and is acted on by [activation, same complex, shared input] PXN.
PTK2B acts on and is acted on by [catalysis] SHB.
PTK2B inhibits (-) and is acted on by [activation, inhibition] AR, TGFB1I1.
PTK2B is acted on by [activation, same complex, shared input] ITGB3.
PTK2B is acted on by [activation] LPAR1, LPAR2, PRKCA, PRKCB, PRKCD, PRKCE, PRKCG, PRKCH, PRKCQ, RAP1B, SPP1, SYK, VCAM1, VTN.
PTK2B is acted on by [expression control] RAD21.
PTK2B is functionally linked, without direction, to [same complex, shared input] CD47, CRK, IL2, IL2RA, IL2RB, IL2RG, JAK1, JAK3, PI4KA, PI4KB, PTPN11, RHOU, SIRPA, SOS1, SOS2.
PTK2B is functionally linked, without direction, to [shared input] LIMS1, PARVA, PARVB.